Possible Homo sapiens genes, matched automatically to the figure's text: TF, HEPH, HAMP, TFRC, NCOA4, ABCB7, FTMT, MFN2

Caption: Intestinal iron absorption (left) and iron handling in a generic cell (right). Duodenal enterocytes acquire dietary iron both as inorganic iron and heme iron. At the luminal membrane, inorganic ferric iron (Fe3+) is reduced to ferrous iron (Fe2+) by the duodenal cytochrome b/cytochrome b reductase (DCYTB/CYBRD1) and transported into the cell by divalent metal transporter 1/solute carrier family 11 member 2 (DMT1/SLC11A2). Heme iron is internalized through the heme carrier protein 1/solute carrier family 46 member 1 (HCP1/SLC46A1) and released in the cytoplasm as Fe2+ by heme oxygenase 1 (HO1/HMOX1). Enterocytes store iron within ferritin or export iron at the basolateral membrane through ferroportin1/solute carrier family 40 member 1 (FPN1/SLC40A1), whose function is negatively regulated by the master regulator of iron homeostasis hepcidin (HAMP), which is mainly secreted by hepatocytes. Iron released in the extracellular space is then oxidized by hephaestin (HEPH) and loaded onto transferrin (TF), which distributes iron as Fe3+ to tissues and cells through the circulation. In most cells, holo-TF interacts with the ubiquitous cell surface transferrin receptor (TFRC) and the complex is internalized by endocytosis. Within the endosomes, iron is released by acidification, reduced to Fe2+ by the six-transmembrane epithelial antigen of prostate 3 (STEAP3) ferrireductase and released in the cytoplasm by the divalent metal transporter 1/solute carrier family 11 member 2 (DMT1/SLC11A2). The apo-TF/TFRC complex is recycled to the cell surface and dissociated; TFRC remains in the membrane for further cycles of iron uptake, while TF is recycled in the circulation. Cytosolic iron is then delivered to the sites of usage or stored within ferritin. Mitochondria are the main site of iron cellular usage. Iron enters mitochondria through DMT1/SLC11A2, mitoferrin 1/solute carrier family 25 member 37 (MFN1/SLC25A37) and mitoferrin 2/solute carrier family 25 member 28 (MFN2/SLC25A28), and it is mainly used for the synthesis of heme and iron sulfur clusters (ISCs). Newly synthesized heme is transferred to mitochondrial heme-containing proteins or transported to the cytosol for transfer to cytosolic heme-containing proteins through the mitochondrial heme transporter feline leukemia virus subgroup C receptor 1b (FLVCR1b). ISCs are assembled partly in the mitochondrion by the mitochondrial ISC assembly machinery and partly in the cytosol by the cytosolic ISC assembly machinery (CIA), which receives ISCs from mitochondria through the ATP binding cassette subfamily B member 7 (ABCB7) transporter. Excess mitochondrial iron is stored in mitochondrial ferritin (FTMT), while excess cytosolic iron is mainly stored in cytosolic ferritin, that may quickly release it for cellular needs through nuclear receptor coactivator 4 (NCOA4)-mediated ferritinophagy or by an autophagy-independent lysosomal pathway. Cellular iron excess may also exit cells through FPN1/SLC40A1, which is coupled with ferroxidase proteins like ceruloplasmin (CP) and HEPH
Paper: The Underestimated Role of Iron in Frontotemporal Dementia: A Narrative Review. Sara Ferretti, et al. Int J Mol Sci. 2024 Dec;25(23). PMC11640923, F2
Pathway figure: Intestinal iron absorption (left) and iron handling in a generic cell (right)
